Gene cluster studied by experiment.
Organism: Flavobacterium johnsoniae
Genome: NC_009441.1 , 5337222-5358507
Loci: Fjoh_4428-Fjoh_4436
Evidence: growth assay, qRT-PCR, enzyme activity assay, affinity gel electrophoresis, crystallization, recombinant protein expression
PMID: 19717629+37269952+38661728

Genes in order:

FJOH_RS22895, 1-2046 (-): CAZyme, GH65
FJOH_RS22900, 2168-4291 (-): CAZyme, GH97
FJOH_RS22905, 4309-6819 (-): CAZyme, GH31
FJOH_RS22910, 6954-8693 (-): CAZyme, GH66
FJOH_RS22915, 8717-10180 (-): SusF/SusE family outer membrane protein
FJOH_RS22920, 10193-11671 (-): transporter, TC 8.A.46.1.3
FJOH_RS22925, 11682-14753 (-): transporter, TC 1.B.14.6.1
FJOH_RS22930, 15228-16928 (-): signal transduction protein, TPR_2
FJOH_RS26380, 17768-21286 (-): CAZyme, GH27 + CBM13

Name of this entry: starch degradation locus of Flavobacterium johnsoniae (PUL0485).